Regulon: Caur_3448 regulon
Organism: Roseiflexus castenholzii DSM 13941
Source: RegPrecise 3
Regulator type: Transcription factor
Regulation mode: repressor
Size: 2 genes in 1 operons
Method: comparative genomics reconstruction; positions are relative to the first gene's start codon
Biological process: Sugar utilization
Regulator family: LacI
Regulator locus tag: Rcas_1277
Regulog: Caur_3448 - Chloroflexia

Regulated operons:
Operon Caur_3448-ggtA
  Sites: CCGCTTAACCGTTTCACCCC at -34 (score 5.4); CCCCTTAATCGTTTCACGAT at -18 (score 4.4)
  Caur_3448 (Rcas_1277): Hypothetical sugar utilization transcriptional regulator , LacI family
  ggtA (Rcas_1278): Multiple sugar ABC transporter, ATP-binding protein, orthologs of ggtA-Synechocystis
